Organism: Escherichia coli K-12
EC: 2.3.1.9
Copies in the complex: 4

Reactions catalysed
Acetoacetyl-CoA => Coenzyme A + Acetyl-CoA

Enzyme or complex: acetyl-CoA acetyltransferase (Acetyl-CoA acetyltransferase, atoB, UniProt P76461)